Wnt signaling
Organism: Homo sapiens. WikiPathways WP428.
Classified as: Wnt signaling, canonical pathway; Wnt signaling pathway

Wnt proteins are secreted morphogens that are required for basic developmental processes, such as cell-fate specification, progenitor-cell proliferation and the control of asymmetric cell division, in many different species and organs. There are at least three different Wnt pathways: the canonical pathway, the planar cell polarity (PCP) pathway and the Wnt/Ca2+ pathway. In the canonical Wnt pathway, the major effect of Wnt ligand binding to its receptor is the stabilization of cytoplasmic beta-catenin through inhibition of the bea-catenin degradation complex. Beta-catenin is then free to enter the nucleus and activate Wnt-regulated genes through its interaction with TCF (T-cell factor) family transcription factors and concomitant recruitment of coactivators. Planar cell polarity (PCP) signaling leads to the activation of the small GTPases RHOA (RAS homologue gene-family member A) and RAC1, which activate the stress kinase JNK (Jun N-terminal kinase) and ROCK (RHO-associated coiled-coil-containing protein kinase 1) and leads to remodelling of the cytoskeleton and changes in cell adhesion and motility. WNT-Ca2+ signalling is mediated through G proteins and phospholipases and leads to transient increases in cytoplasmic free calcium that subsequently activate the kinase PKC (protein kinase C) and CAMKII (calcium calmodulin mediated kinase II) and the phosphatase calcineurin.

Source: KEGG. Phosphorylation sites were added based on information from PhosphoSitePlus (R), www.phosphosite.org.

Proteins on this pathway have targeted assays available via the CPTAC Assay Portal.

How the pathway is wired:
- PORCN -> Frizzled ligands (WNT3A, WNT7A, WNT11, WNT1, WNT5B, WNT2, WNT2B, WNT6, WNT5A, WNT16, WNT4, WNT3, WNT10B, WNT7B, WNT10A)
- Frizzled ligands (WNT3A, WNT7A, WNT11, WNT1, WNT5B, WNT2, WNT2B, WNT6, WNT5A, WNT16, WNT4, WNT3, WNT10B, WNT7B, WNT10A) binds (FZD3, FZD8, FZD10, FZD7, FZD4 (SFRP4), FZD1, FZD6, FZD5, FZD9, FZD2) (inhibited by SERPINF1, (SFRP1, SFRP2, SFRP4, SFRP5))
- (FZD3, FZD8, FZD10, FZD7, FZD4 (SFRP4), FZD1, FZD6, FZD5, FZD9, FZD2) -> (DVL3, DVL2, DVL1)
- (DVL3, DVL2, DVL1) -| GSK3B
- WIF1 -| Frizzled ligands (WNT3A, WNT7A, WNT11, WNT1, WNT5B, WNT2, WNT2B, WNT6, WNT5A, WNT16, WNT4, WNT3, WNT10B, WNT7B, WNT10A)
- NOTUM -| Frizzled ligands (WNT3A, WNT7A, WNT11, WNT1, WNT5B, WNT2, WNT2B, WNT6, WNT5A, WNT16, WNT4, WNT3, WNT10B, WNT7B, WNT10A)
- (DKK1, DKK2, DKK4) -| (LRP5, LRP6)
- CER1 -| Frizzled ligands (WNT3A, WNT7A, WNT11, WNT1, WNT5B, WNT2, WNT2B, WNT6, WNT5A, WNT16, WNT4, WNT3, WNT10B, WNT7B, WNT10A)
- (WNT5B, WNT5A) binds (FZD3, FZD8, FZD10, FZD7, FZD4 (SFRP4), FZD1, FZD6, FZD5, FZD9, FZD2)
- (FZD3, FZD8, FZD10, FZD7, FZD4 (SFRP4), FZD1, FZD6, FZD5, FZD9, FZD2) -> (PLCB1 (LOC105372522), PLCB2, PLCB3, PLCB4) (dashed line)
- (PLCB1 (LOC105372522), PLCB2, PLCB3, PLCB4) -> Ca²⁺
- (PLCB1 (LOC105372522), PLCB2, PLCB3, PLCB4) -> (PRKCB, PRKCA, PRKCG)
- Ca²⁺ -> Calcinuerin (PPP3R1, PPP3R2, PPP3CC, PPP3CA, PPP3CB)
- Ca²⁺ -> (PRKCB, PRKCA, PRKCG)
- Ca²⁺ -> (CAMK2D, CAMK2B, CAMK2G, CAMK2A)
- SOST -| (LRP5, LRP6)
- WNT11 binds (FZD3, FZD8, FZD10, FZD7, FZD4 (SFRP4), FZD1, FZD6, FZD5, FZD9, FZD2)
- (FZD3, FZD8, FZD10, FZD7, FZD4 (SFRP4), FZD1, FZD6, FZD5, FZD9, FZD2) -> (DVL3, DVL2, DVL1) (dashed line)
- (DVL3, DVL2, DVL1) -> (DAAM1, DAAM2)
- (DAAM1, DAAM2) is linked to RHOA
- (DAAM1, DAAM2) -> RAC1 (dashed line)
- RHOA -> RAC1 (dashed line)
- RHOA -> ROCK2
- RAC1 -> (MAPK9, MAPK10 (MAPK9), MAPK8)
- (MAPK9, MAPK10 (MAPK9), MAPK8) -> Transcription
- ROCK2 -> Cytoskeletal change
- (VANGL1, VANGL2) is linked to (DVL3, DVL2, DVL1)
- KREM1 (KREMEN1) -| (LRP5, LRP6)
- GPC4 is linked to (FZD3, FZD8, FZD10, FZD7, FZD4 (SFRP4), FZD1, FZD6, FZD5, FZD9, FZD2)
- CXXC4 -| (DVL3, DVL2, DVL1)
- (NKD1, NKD2) -| (DVL3, DVL2, DVL1)
- (NKD1, NKD2) -> (DVL3, DVL2, DVL1)
- SENP2 -| (DVL3, DVL2, DVL1)
- CTNNB1 -> CTNNB1 {P at Ser37, P at Ser33, P at Thr41} (catalysed by GSK3B)
- CTNNB1 -> (LEF1, TCF7L1, TCF7L2, TCF7, CTNNB1) (inhibited by CTNNBIP1, CHD8, SOX17)
- CTNNB1 {P at Ser37, P at Ser33, P at Thr41} -> CTNNB1 {P at Ser33, P at Ser37, Ub, P at Thr41}
- CTNNB1 {P at Ser33, P at Ser37, Ub, P at Thr41} -> [26S proteasome degradation]
- (LEF1, TCF7L1, TCF7L2, TCF7, CTNNB1) drives transcription or translation of (PLAU, CCND1, JUN, CCND3, FOSL1, MYC, CCND2)
- MAP3K7 -> NLK {P}
- NLK {P} -| (LEF1, TCF7L1, TCF7L2, TCF7, CTNNB1)
- (NFATC1 {P}, NFATC2 {P}, NFATC3 {P}, NFATC4 {P}) -> (NFATC1, NFATC2, NFATC3, NFATC4) (catalysed by Calcinuerin (PPP3R1, PPP3R2, PPP3CC, PPP3CA, PPP3CB))
- (CTBP1, CTBP2) -| (LEF1, TCF7L1, TCF7L2, TCF7, CTNNB1)

Also drawn, without a connecting line: (FRAT1, FRAT2); INVS; CSNK1E

Members (113): DVL3, RHOA, RAC1, PLAU, PRKCB, CAMK2D, FRAT1, GSK3B, CSNK2B, APC, WNT3A, PPP3R1, PPP3R2, FZD3, MAPK9, LEF1, CSNK1E, CCND1, FZD8, TCF7L1, WNT7A, TCF7L2, WNT11, WNT1, PRKCA, JUN, LRP5, FZD10, FZD7, PPP3CC, WNT5B, PPP3CA, CTNNB1, WNT2, CSNK1A1, WNT2B, SFRP4, PRKCG, CAMK2B, DVL2, WNT6, CCND3, WNT5A, ROR1, FZD1, LRP6, KREMEN1, WNT16, FZD6, CAMK2G, RYK, WNT4, CAMK2A, WNT3, CSNK2A1, AXIN1, WNT10B, FZD5, WNT7B, DVL1, CHD8, PPP3CB, WNT10A, CSNK2A3, FOSL1, MYC, CSNK2A2, CCND2, FZD9, MAP3K7, TCF7, FZD2, ROR2, DKK1, DKK2, DKK4, SOST, SERPINF1, FRAT2, SFRP1, SFRP2, SFRP5, NOTUM, CER1, WIF1, PORCN, LOC105372522, PLCB2, PLCB3, PLCB4, NFATC1, NFATC2, NFATC3, NFATC4, GPC4, VANGL1, VANGL2, INVS, PRICKLE1, PRICKLE2, NKD1, NKD2, DAAM1, DAAM2, ROCK2, MAPK8, CXXC4, SENP2, NLK, CTNNBIP1, SOX17, CTBP1, CTBP2

Compounds: Ca²⁺

Linked pathways: Focal adhesion; 26S proteasome degradation; MAPK signaling
Diagram labels: Canonical Wnt pathway; Planar cell polarity pathway; Wnt/Ca2+ pathway; Scaffold; Transcriptional activation; Nucleus
Notes on components:
- GSK3B: MOUSE:KG38 MOUSE
References:
- Hornbeck PV et al. (2015) PhosphoSitePlus, 2014: mutations, PTMs and recalibrations. Nucleic Acids Res. PMID 25514926
- Nusse R (2005) Wnt signaling in disease and in development. Cell Res. PMID 15686623